Organism: Bdellovibrio bacteriovorus (strain ATCC 15356 / DSM 50701 / NCIMB 9529 / HD100)

Member: Phosphatidylglycerol--prolipoprotein diacylglyceryl transferase, gene lgt (Bd1105), UniProt P60967, EC 2.5.1.145
  L-cysteinyl-[prolipoprotein] + a 1,2-diacyl-sn-glycero-3-phospho-(1'-sn-glycerol) = an S-1,2-diacyl-sn-glyceryl-L-cysteinyl-[prolipoprotein] + sn-glycerol 1-phosphate + H(+) [RHEA:56712]
  Location: Cell inner membrane; Multi-pass membrane protein
  Function: Catalyzes the transfer of the diacylglyceryl group from phosphatidylglycerol to the sulfhydryl group of the N-terminal cysteine of a prolipoprotein, the first step in the formation of mature lipoproteins.
  Evidence for the pathway: by sequence model

Pathway: lipoprotein biosynthesis (diacylglyceryl transfer) (protein modification) in Bdellovibrio bacteriovorus (strain ATCC 15356 / DSM 50701 / NCIMB 9529 / HD100).
